MNXR182014: FAD-dependent malate dehydrogenase

Reaction: ubiquinol-9 (MNXM1094084) + oxaloacetate (MNXM46) = (S)-malate (MNXM1107192) + ubiquinone-9 (MNXM1363635)
Mass and charge balanced.
Compounds:
- ubiquinol-9 (MNXM1094084; chebi:84424), C54H84O4, charge 0, SMILES COC1=C(O)C(C)=C(C/C=C(\C)CC/C=C(\C)CC/C=C(\C)CC/C=C(\C)CC/C=C(\C)CC/C=C(\C)CC/C=C(\C)CC/C=C(\C)CCC=C(C)C)C(O)=C1OC
- oxaloacetate (MNXM46; chebi:16452), C4H2O5, charge -2, SMILES O=C([O-])CC(=O)C(=O)[O-]
- (S)-malate (MNXM1107192; chebi:15589), C4H4O5, charge -2, SMILES O=C([O-])C[C@H](O)C(=O)[O-]
- ubiquinone-9 (MNXM1363635; chebi:18160), C54H82O4, charge 0, SMILES COC1=C(OC)C(=O)C(C/C=C(\C)CC/C=C(\C)CC/C=C(\C)CC/C=C(\C)CC/C=C(\C)CC/C=C(\C)CC/C=C(\C)CC/C=C(\C)CCC=C(C)C)=C(C)C1=O
EC numbers: 1.1.5.4 (malate dehydrogenase (quinone))

The same reaction in each source database:
- ModelSEED rxn36761 (FAD-dependent malate dehydrogenase; (S)-malate:(acceptor) oxidoreductase; (S)-malate:quinone oxidoreductase; FAD-dependent malate-vitamin K reductase; L-malate-quinone oxidoreductase; MALATE-DEHYDROGENASE-ACCEPTOR-RXN.c.metaexp.CPD-9957_UBIQUINONE-9; MQO; malate dehydrogenase (acceptor); malate dehydrogenase (quinone); malate quinone oxidoreductase; malate-vitamin K reductase; malate:quinone oxidoreductase; malate:quinone reductase): L-Malate + Ubiquinone-9 = Oxaloacetate + ubiquinol(9)
- ModelSEED rxn36768 (FAD-dependent malate dehydrogenase; (S)-malate:(acceptor) oxidoreductase; (S)-malate:quinone oxidoreductase; FAD-dependent malate-vitamin K reductase; L-malate-quinone oxidoreductase; MALATE-DEHYDROGENASE-ACCEPTOR-RXN.e.metaexp.CPD-9957_UBIQUINONE-9; MQO; malate dehydrogenase (acceptor); malate dehydrogenase (quinone); malate quinone oxidoreductase; malate-vitamin K reductase; malate:quinone oxidoreductase; malate:quinone reductase): L-Malate + Ubiquinone-9 = Oxaloacetate + ubiquinol(9)
